Organism: Homo sapiens

Steps:

Step 1. Defective pro-SFTPC does not translocate from ER membrane to multivesicle body
Failed reaction: it does not take place, and no products form. Normal inputs: pro-SFTPC mutants
Location: endoplasmic reticulum membrane
Surfactant proteins (SFTPs) are trafficked from the ER membrane to lamellar bodies (LBs) via the multi-vesicle body (MVB). The pro-SFTPs B and C are cleaved here to produce functional SFTPs. Defects in the SFTPC gene result in protein misfolding, misrouting and/or misprocessing resulting in accumulation of partially-processed, inactive pro-SFTPC in alveoli causing cell toxicity. Defects in SFTPC can cause pulmonary surfactant metabolism dysfunction 2 (SMDP2; MIM:610913), a rare lung disorder due to impaired surfactant homeostasis characterised by alveoli filling with floccular material. Cellular responses to the misfolded pro-SFTPC products include ER stress, the activation of reactive oxygen species and autophagy. Excessive lipoprotein accumulation in the alveoli results in a form of respiratory distress syndrome in premature infants (RDS; MIM:267450). Mutations causing RDS that arrest the pro-protein in the ER include P30L and P115L (Thurm et al. 2013).
Where:
  pro-SFTPC mutants = any of pro-SFTPC P115L, pro-SFTPC P30L
PMID: 23701443

Genes (1): SFTPC

Name of the pathway: Defective pro-SFTPC causes SMDP2 and RDS
Reactome R-HSA-5688354

Parent pathway: Diseases associated with surfactant metabolism

Pulmonary surfactant-associated protein C (SFTPC), amongst other roles, is a component of surfactant, a surface-active film that helps reduce surface tension in alveoli. Defects in the SFTPC gene result in protein misfolding, misrouting and/or misprocessing resulting in accumulation of partially-processed, inactive pro-SFTPC in alveoli causing cell toxicity. Defects in SFTPC can cause pulmonary surfactant metabolism dysfunction 2 (SMDP2; MIM:610913), a rare lung disorder due to impaired surfactant homeostasis characterised by alveoli filling with floccular material. Cellular responses to the misfolded pro-SFTPC products include ER stress, the activation of reactive oxygen species and autophagy. Excessive lipoprotein accumulation in the alveoli results in a form of respiratory distress syndrome in premature infants (RDS; MIM:267450) (Thomas et al. 2002, Mulugeta et al. 2005, Thurm et al. 2013, Whitsett et al. 2015).
PMID: 11991887, 25621661, 15778495, 23701443